Spata20 (MGI:MGI:2183449)
Organism: Mus musculus
Type: Gene Ontology causal activity model

Annotated activities:
- Spata20 has protein binding; input Rabl2; occurs in testis [PMID 23055941]